GAMT (Homo sapiens): relations recorded in PathBank
Pathway Commons derived these pairs by rule from the database's reactions. Any PMIDs belong to those reactions, and may not test the pair.

GAMT catalyses a step that follows the step catalysed by AS3MT; ASMT [PMID 2001229, 7989373, 8397829, 8574683]; CARNMT1; COMT [PMID 1847521, 2001229]; INMT [PMID 2001229]; MAT2A [PMID 2001229, 8651275, 9175157, 10514445, 10644686, 12163696]; MAT2B [PMID 2001229, 8651275, 9175157, 10514445, 10644686, 12163696]; NNMT [PMID 2001229, 8182091]; PEMT; PNMT [PMID 2001229]; TPMT.
GAMT catalyses a step that precedes the step catalysed by AMD1 [PMID 2001229, 2460457]; AS3MT; ASMT [PMID 2001229, 7989373, 8397829, 8574683]; CARNMT1; COMT [PMID 1847521, 2001229]; INMT [PMID 2001229]; NNMT [PMID 2001229, 8182091]; PEMT; PNMT [PMID 2001229]; TPMT.